SPAG5: innate immunity interactions
Curated in InnateDB. Organism: Homo sapiens.

BARD1 interacts with SPAG5 (physical association). two hybrid, PMID 25416956
Ipo13 interacts with SPAG5 (physical association). two hybrid, PMID 27993670